Operon: pspF
Organism: Escherichia coli K-12 MG1655
Source: RegulonDB 14.5
Location: 1366935-1367912, reverse strand
Promoter sequences: the transcription start is the capital letter

Genes in order:
1. pspF (b1303): DNA-binding transcriptional dual regulator PspF

Transcription units:
- pspF, from promoter pspFp1 (sigma70), start -33 from pspF, sequence tatctttttgatttataaagatctgattgaagaatcaacagcaacatgccaggatgagttAgcgaattacactaacaagtg; repressed by PspF; ends at a mapped terminator. Strong evidence, PMID 8606168, 9260970, 19763168, 28644990.
- pspF, from promoter pspFp2 (sigma70), start -17 from pspF, sequence aaagatctgattgaagaatcaacagcaacatgccaggatgagttagcgaattacactaacAagtggcgaatttcatcatgg; ends at a mapped terminator. Strong evidence, PMID 8606168, 9260970, 19763168.
- pspF, from promoter pspFp3 (sigma70), start -128 from pspF, sequence caaagcgagaaaaaatacccataatgttgtcctcttgatttctgcgttcaggattgtcctGctgaactgttaatacaattt; ends at a mapped terminator. Strong evidence, PMID 8606168, 9260970, 19763168.
